Adenine phosphoribosyltransferase (apt, b0469, UniProt P69503); also called APRT

Organism: Escherichia coli K-12 MG1655
EC: 2.4.2.7
Location: Cytoplasm
General function: Involved in adenine phosphoribosyltransferase activity
Specific function: Catalyzes a salvage reaction resulting in the formation of AMP, that is energically less costly than de novo synthesis

Pathways:
adenine and adenosine salvage III (PW002072)

Metabolites:
5-Amino-4-imidazolecarboxyamide; Adenine; Adenosine monophosphate; AICAR; Guanine; Guanosine monophosphate; Phosphoribosyl pyrophosphate; Pyrophosphate

Gene Ontology:
Component: cell part; cytoplasm; intracellular part
Function: adenine phosphoribosyltransferase activity; catalytic activity; transferase activity; transferase activity, transferring glycosyl groups; transferase activity, transferring pentosyl groups
Process: adenine salvage; cellular aromatic compound metabolic process; cellular metabolic process; cellular nitrogen compound metabolic process; metabolic process; nitrogen compound metabolic process; nucleobase metabolic process; nucleobase, nucleoside and nucleotide metabolic process; nucleobase, nucleoside, nucleotide and nucleic acid metabolic process; nucleoside metabolic process; purine base biosynthetic process; purine base metabolic process; purine base salvage

References:
PMID 9278503, PMID 3534795, PMID 16738553, PMID 3527873, PMID 9573169